MNXR158606: HMR 3023

Reaction: (17Z)-hexacosenoyl-CoA [side 1] = (17Z)-hexacosenoyl-CoA [side 2]
Mass and charge balanced. Transport between compartments.
Compounds:
- (17Z)-hexacosenoyl-CoA (MNXM1101945; chebi:74134), C47H80N7O17P3S, charge -4, SMILES CCCCCCCC/C=C\CCCCCCCCCCCCCCCC(=O)SCCNC(=O)CCNC(=O)[C@H](O)C(C)(C)COP(=O)([O-])OP(=O)([O-])OC[C@H]1O[C@@H](N2C=NC3=C2N=CN=C3N)[C@H](O)[C@@H]1OP(=O)([O-])[O-]

The same reaction in each source database:
- BiGG HMR_3023 (HMR 3023): 17Z-Hexacosenoyl Coenzyme A [peroxisome] = 17Z-Hexacosenoyl Coenzyme A [cytosol]
- VMH HMR_3023: 17Z-Hexacosenoyl Coenzyme A [cytosol] => 17Z-Hexacosenoyl Coenzyme A [peroxisome]
